Automatic matches of the figure's words to Homo sapiens gene names (unchecked): NOD2, XIAP, TAB2, TAB3

Paper: PMC3404158
Pathway figure: Ubiquitination and Phosphorylation in the Regulation of NOD2 signaling and NOD2-mediated Disease
